# SoxR regulon

Organism: Moritella sp. PE36
Source: RegPrecise 3
Regulator type: Transcription factor
Regulation mode: activator (repressor)
Size: 1 genes in 1 operons
Method: comparative genomics reconstruction; positions are relative to the first gene's start codon

Regulated operons:
Operon PF07690
  Site: ACCTCAACATAACTTGAGGT at -141 (score 6.4)
  PF07690 (PE36_09311): Permease of the major facilitator superfamily

Biological process: Superoxide stress response
Effector: Paraquat
Regulator family: MerR
Regulator locus tag: PE36_09316
Regulog: SoxR - Psychromonadaceae/Aeromonadales
